Ortholog: acridone synthase
KEGG ortholog K12644
EC: 2.3.1.159

[Reactions catalysed]
* 3 Malonyl-CoA + N-Methylanthraniloyl-CoA <=> 4 CoA + 1,3-Dihydroxy-N-methylacridone + 3 CO2 + H2O (R07250)

[Pathways]
* Biosynthesis of various alkaloids (map00996)
* Biosynthesis of secondary metabolites (map01110)

[Functional classification]
* Enzymes > 2. Transferases > 2.3  Acyltransferases > 2.3.1  Transferring groups other than aminoacyl groups > 2.3.1.159  acridone synthase

[Cross-references]
* GO: 0050635

[References]
* Lukacin R et al. Native acridone synthases I and II from Ruta graveolens L. form homodimers FEBS Lett 448:135-40 (1999) PMID:10217426
